taurolithocholic acid 3-sulfate
Mus musculus, Comparative Toxicogenomics Database, MeSH C066776

Taurolithocholic acid 3-sulfate results in increased expression of mRNA:
- Ifng, Il6 (PMID 22517774)

Interactions in context:
- Dantrolene inhibits the reaction [taurolithocholic acid 3-sulfate results in increased expression of IFNG mRNA] (PMID 22517774)
- Dantrolene inhibits the reaction [taurolithocholic acid 3-sulfate results in increased expression of IL6 mRNA] (PMID 22517774)
